Viridiplantae: enzymatic reactions outside pathways, EC 1

Source: PlantCyc

Reactions:
- emodin anthrone + dioxygen <=> emodin dianthrone + H2O (EC 1; RXN-9071)
   enzyme: phenolic oxidative coupling protein [Hypericum perforatum], encoded by Hyp-1; evidence: PMID 12799379. Note: A cDNA clone was isolated from H perforatum cell cultures using a red-color-based colony screening method. The cDNA was recombinantly expressed in E.coli and the molecular weight of the recombinant protein was determined at 17.8 kDa. The native protein was also purified from the roots of cell cultured H. perfortaum plants. Both native and recombinant protein was shown to catalyze the conversion of precursor emodin to hypericin. This protein showed 45.1% homology to Bet.v.1 class of allergens.
- a reduced ferroprotein (Fe II) + dioxygen <=> an oxidized ferroprotein (Fe III) + H2O (EC 1; RXN-6884)
   enzyme: ubiquinone oxidase [Sauromatum venosum], encoded by AOX1
   enzyme: alternative oxidase [Arabidopsis thaliana], encoded by AOX1a (AT3G22370); evidence: PMID 16457775, 15642340, 12215444, 11216842
- H+ + emodin + H2O <=> emodin anthrone + dioxygen (EC 1; RXN-9070)
   enzyme: phenolic oxidative coupling protein [Hypericum perforatum], encoded by Hyp-1; evidence: PMID 12799379. Note: A cDNA clone was isolated from H perforatum cell cultures using a red-color-based colony screening method. The cDNA was recombinantly expressed in E.coli and the molecular weight of the recombinant protein was determined at 17.8 kDa. The native protein was also purified from the roots of cell cultured H. perfortaum plants. Both native and recombinant protein was shown to catalyze the conversion of precursor emodin to hypericin. This protein showed 45.1% homology to Bet.v.1 class of allergens.
